Organism: Chaetomium globosum (strain ATCC 6205 / CBS 148.51 / DSM 1962 / NBRC 6347 / NRRL 1970) (Soil fungus)

Sub-pathway: L-alpha-aminoadipate from 2-oxoglutarate
Step 3 of 5: Homoaconitase, mitochondrial, gene LYS4, UniProt Q2GN26, EC 4.2.1.36
  (2R,3S)-homoisocitrate = cis-homoaconitate + H2O [RHEA:15485]
  Cofactors: [4Fe-4S] cluster
  Location: Mitochondrion
  Function: Catalyzes the reversible hydration of cis-homoaconitate to (2R,3S)-homoisocitrate, a step in the alpha-aminoadipate pathway for lysine biosynthesis.

Pathway: L-lysine biosynthesis via AAA pathway (amino-acid biosynthesis) in Chaetomium globosum (strain ATCC 6205 / CBS 148.51 / DSM 1962 / NBRC 6347 / NRRL 1970) (Soil fungus).
